Arid4a (MGI:MGI:2444354)
GO-CAM causal activity model. Organism: Mus musculus.

Annotated activities:
- Arid4a acts causally upstream of or within genomic imprinting [genetic interaction: PMID 17043311]
- Arid4a acts causally upstream of or within spermatogenesis [genetic interaction: PMID 23487765]
- Arid4a acts causally upstream of or within erythrocyte development [mutant phenotype: PMID 18728284]
- Arid4a acts causally upstream of or within chromatin organization [mutant phenotype: PMID 18728284]
- Arid4a acts causally upstream of or within positive regulation of transcription by RNA polymerase II [genetic interaction: PMID 23487765]
- Arid4a acts causally upstream of or within establishment of Sertoli cell barrier [genetic interaction: PMID 23487765]